SynGO synapse annotation of Eef1a1
GO-CAM causal activity model. Organism: Rattus norvegicus.
Rationale: Figure 2: eEF1A constructs were generated by PCR amplification of the desired cDNA sequences of rat eEF1A1 and eEF1A2. Overexpressing a control construct, eEF1A1 and eEF1A2 in DIV2 hippocampal neurons enabled observation of the effects of both eEF1A isoform on postsynaptic gephyrin (GPHN) clusters. The effect of both isoforms was very similar, resulting in increased number, size and density of postsynaptic gephyrin clusters.. Experimental description: plasmids: "eEF1A constructs were generated by PCR amplification of the desired cDNA sequences of rat eEF1A1 and eEF1A2. PCR products were cloned into pcDNA3.1 mCherry (Jeromin, Seattle) using BamHI sites inserted at the 5'- and the 3'-end of the PCR products, resulting in C-terminal fusion constructs with mCherry. At the N-terminus, all fusion proteins were tagged with a hexahistidyl peptide sequences. Expression constructs have been sequenced, and expression was confirmed by Western blot analysis and immunofluorescence of transfected hippocampal neurons."

Annotated activities:
1. activity of Eef1a1 [cell-based assay, confocal microscopy, over expression analysis: PMID 23839781]
   part of: regulation of postsynaptic specialization assembly (occurs in GABA-ergic synapse (part of hippocampal formation)) [PMID 23839781]

Gene products: Eef1a1